Organism: Saccharomyces cerevisiae
Category: Metabolite Pathway / Metabolic

Steps:
1. Dihydrofolic acid + 5-Thymidylic acid => 5,10-Methylene-THF + dUMP; enzyme: Thymidylate synthase (CDC21); EC 2.1.1.45
2. 5,10-Methylene-THF + Hydrogen Ion + NADPH => 5-Methyltetrahydrofolic acid + NADP; EC 1.5.1.20
3. 5-Methyltetrahydrofolic acid + Homocysteine => Tetrahydrofolic acid + L-Methionine; EC 2.1.1.13
4. Tetrahydrofolic acid + S-Aminomethyldihydrolipoylprotein; <=> 5,10-Methylene-THF + Ammonia + dihydrolipoylprotein; enzyme: Aminomethyltransferase, mitochondrial (GCV1); EC 2.1.2.10
5. Tetrahydrofolic acid + L-Serine <=> 5,10-Methylene-THF + Water + Glycine; EC 2.1.2.1
6. Tetrahydrofolic acid + FAICAR => 10-Formyltetrahydrofolate + 1-(5'-Phosphoribosyl)-5-amino-4-imidazolecarboxamide; enzyme: Bifunctional purine biosynthesis protein ADE17 (ADE17)
7. 10-Formyltetrahydrofolate => N5-Formyl-THF
8. 10-Formyltetrahydrofolate + 4-Amino-4-deoxy-L-arabinose => UDP-4-Deoxy-4-formamido-β-L-arabinose + Tetrahydrofolate; enzyme: UDP-L-Ara4N formyltransferase / UDP-GlcA C-4"-decarboxylase
9. Hydrogen Ion + 10-Formyltetrahydrofolate <=> 5,10-Methenyltetrahydrofolic acid + Water
10. 5,10-Methenyltetrahydrofolic acid + Water => N5-Formyl-THF; enzyme: Aminomethyltransferase, mitochondrial (GCV1); EC 2.1.2.10
11. 5,10-Methenyltetrahydrofolic acid + NADPH => 5,10-Methylene-THF + NADP; EC 1.3.1.71
12. Tetrahydrofolic acid + 5'-Phosphoribosyl-N-formylglycinamide => Glycineamideribotide + 10-Formyltetrahydrofolate; enzyme: Phosphoribosylaminoimidazole carboxylase (ADE2); EC 2.1.2.-
13. Tetrahydrofolic acid + Formic acid => Water + 10-Formyltetrahydrofolate; EC 3.5.1.10
14. Tetrahydrofolic acid + N-formylmethionyl-tRNA(fMet) => 10-Formyltetrahydrofolate + L-Methionyl-tRNA(Met); EC 2.1.2.9
15. Tetrahydrofolic acid + 5'-phosphoribosyl-a-N-formylglycineamidine => 5,10-Methenyltetrahydrofolic acid + Water + Glycineamideribotide; enzyme: Phosphoribosylaminoimidazole carboxylase (ADE2); EC 2.1.2.-
16. NADP + Dihydrofolic acid => Hydrogen Ion + Folic acid + NADPH; enzyme: dihydrofolate reductase (DFR1); EC 1.5.1.3
17. 2 Hydrogen Ion + Folic acid + 2 NADPH => Tetrahydrofolic acid + 2 NADP; enzyme: dihydrofolate reductase (DFR1); EC 1.5.1.3
18. Hydrogen Ion + Dihydrofolic acid + NADPH => Tetrahydrofolic acid + NADP; enzyme: dihydrofolate reductase (DFR1); EC 1.5.1.3

Regulation:
Activation (+): Folate Biosynthesis; Dihydrofolic acid

Linked pathways:
Folate Biosynthesis (SMP0121139)

Proteins:
dihydrofolate reductase (DFR1, P07807); S-Aminomethyldihydrolipoylprotein;; Aminomethyltransferase, mitochondrial (GCV1, P48015); dihydrolipoylprotein; Bifunctional purine biosynthesis protein ADE17 (ADE17, P38009); Thymidylate synthase (CDC21, P06785); Phosphoribosylaminoimidazole carboxylase (ADE2, P21264)

Metabolites:
1-(5'-Phosphoribosyl)-5-amino-4-imidazolecarboxamide; 10-Formyltetrahydrofolate; 4-Amino-4-deoxy-L-arabinose; 5'-Phosphoribosyl-N-formylglycinamide; 5'-phosphoribosyl-a-N-formylglycineamidine; 5,10-Methenyltetrahydrofolic acid; 5,10-Methylene-THF; 5-Methyltetrahydrofolic acid; 5-Thymidylic acid; Ammonia; Dihydrofolic acid; FAICAR; Folic acid; Formic acid; Glycine; Glycineamideribotide; Homocysteine; Hydrogen Ion; L-Methionine; L-Serine; N5-Formyl-THF; NADP; NADPH; Tetrahydrofolate; Tetrahydrofolic acid; UDP-4-Deoxy-4-formamido-β-L-arabinose; Water; dUMP

Summary:
Dihydrofolic acid, a product of the folate biosynthesis pathway, can be metabolized by multiple enzymes. Dihydrofolic acid can be reduced by a NADP-driven dihydrofolate reductase resulting in a NADPH, hydrogen ion and folic acid. Dihydrofolic acid can also be reduced by an NADPH-driven dihydrofolate reductase resulting in a NADP and a tetrahydrofolic acid. Folic acid can also produce a tetrahydrofolic acid through a NADPH-driven dihydrofolate reductase. Dihydrofolic acid also interacts with 5-thymidylic acid through a thymidylate synthase resulting in the release of dUMP and 5,10-methylene-THF Tetrahydrofolic acid can be converted into 5,10-methylene-THF through two different reversible reactions. Tetrahydrofolic acid interacts with a S-Aminomethyldihydrolipoylprotein through a aminomethyltransferase resulting in the release of ammonia, a dihydrolipoylprotein and 5,10-Methylene-THF Tetrahydrofolic acid interacts with L-serine through a glycine hydroxymethyltransferase resulting in a glycine, water and 5,10-Methylene-THF. The compound 5,10-methylene-THF reacts with an NADPH dependent methylenetetrahydrofolate reductase [NAD(P)H] resulting in NADP and 5-Methyltetrahydrofolic acid. This compound interacts with homocysteine through a methionine synthase resulting in L-methionine and tetrahydrofolic acid. Tetrahydrofolic acid can be metabolized into 10-formyltetrahydrofolate through 4 different enzymes: 1.- Tetrahydrofolic acid interacts with FAICAR through a phosphoribosylaminoimidazolecarboxamide formyltransferase resulting in a 1-(5'-Phosphoribosyl)-5-amino-4-imidazolecarboxamide and a 10-formyltetrahydrofolate 2.-Tetrahydrofolic acid interacts with 5'-Phosphoribosyl-N-formylglycinamide through a phosphoribosylglycinamide formyltransferase 2 resulting in a Glycineamideribotide and a 10-formyltetrahydrofolate 3.-Tetrahydrofolic acid interacts with Formic acid through a formyltetrahydrofolate hydrolase resulting in water and a 10-formyltetrahydrofolate 4.-Tetrahydrofolic acid interacts with N-formylmethionyl-tRNA(fMet) through a 10-formyltetrahydrofolate:L-methionyl-tRNA(fMet) N-formyltransferase resulting in a L-methionyl-tRNA(Met) and a 10-formyltetrahydrofolate 10-formyltetrahydrofolate can interact with a hydrogen ion through a bifunctional 5,10-methylene-tetrahydrofolate dehydrogenase resulting in water and 5,10-methenyltetrahydrofolic acid. Tetrahydrofolic acid can be metabolized into 5,10-methenyltetrahydrofolic acid by reacting with a 5'-phosphoribosyl-a-N-formylglycineamidine through a phosphoribosylglycinamide formyltransferase 2 resulting in water, glycineamideribotide and 5,10-methenyltetrahydrofolic acid. The latter compound can either interact with water through an aminomethyltransferase resulting in a N5-Formyl-THF, or it can interact with a NADPH driven bifunctional 5,10-methylene-tetrahydrofolate dehydrogenase resulting in a NADP and 5,10-Methylene THF.

References:
PMID 14114858, PMID 8132557, PMID 3031048, PMID 9133743, PMID 9169872, PMID 24374639, PMID 7895733, PMID 2253890, PMID 1514324, PMID 8904341

Pathway: One Carbon Pool by Folate I (SMP0002369, PW002468)